A biosynthetic gene cluster
Organism: Paenibacillus polymyxa SC2 (NCBI taxon 886882)
Biosynthetic class: NRPS, Type I
Locus: EU431181.2
Annotation: completeness unknown, quality questionable, entry retired (Retired in the 2.0 release for unknown reasons).

This cluster makes fusaricidin A, fusaricidin B, LI-F05a, LI-F05b and 2 more (MIBiG BGC0000358).

Compounds
- fusaricidin A: C41H74N10O11, 882.5539 Da; SMILES CC(C)[C@H]1NC(=O)[C@@H](NC(=O)CC(O)CCCCCCCCCCCCNC(N)=N)[C@@H](C)OC(=O)[C@@H](C)NC(=O)[C@@H](CC(N)=O)NC(=O)[C@H](NC(=O)[C@@H](NC1=O)C(C)C)[C@@H](C)O; database ids npatlas:NPA05020
- fusaricidin B: C42H76N10O11, 896.5695 Da; SMILES CC(C)[C@H]1NC(=O)[C@@H](NC(=O)CC(O)CCCCCCCCCCCCNC(N)=N)C(C)OC(=O)[C@@H](C)NC(=O)[C@@H](CCC(N)=O)NC(=O)[C@H](NC(=O)[C@@H](NC1=O)C(C)C)[C@H](C)O; database ids npatlas:NPA0553
- LI-F05a: C42H76N10O11, 896.5695 Da; SMILES CC[C@H](C)[C@H]1C(=O)N[C@@H](C(=O)N[C@@H](C(=O)N[C@@H](C(=O)O[C@@H]([C@@H](C(=O)N[C@@H](C(=O)N1)C(C)C)NC(=O)CC(CCCCCCCCCCCCN=C(N)N)O)C)C)CC(=O)N)C(C)O; database ids npatlas:NPA017619
- LI-F05b: C43H78N10O11, 910.5852 Da; SMILES CC[C@H](C)[C@H]1C(=O)N[C@@H](C(=O)N[C@@H](C(=O)N[C@@H](C(=O)O[C@@H]([C@@H](C(=O)N[C@@H](C(=O)N1)C(C)C)NC(=O)CC(CCCCCCCCCCCCN=C(N)N)O)C)C)CCC(=O)N)[C@@H](C)O; database ids npatlas:NPA019196
- LI-F08a: C43H78N10O11, 910.5852 Da; SMILES CC[C@H]([C@H]1NC([C@H]([C@H](OC([C@H](NC([C@H](NC([C@@H]([C@H](O)C)NC([C@H]([C@@H](C)CC)NC1=O)=O)=O)CC(N)=O)=O)C)=O)C)NC(CC(CCCCCCCCCCCCNC(N)=N)O)=O)=O)C
- LI-F08b: C44H80N10O11, 924.6008 Da; SMILES CC[C@H]([C@H]1NC([C@H]([C@H](OC([C@H](NC([C@H](NC([C@@H]([C@H](O)C)NC([C@H]([C@@H](C)CC)NC1=O)=O)=O)CCC(N)=O)=O)C)=O)C)NC(CC(CCCCCCCCCCCCNC(N)=N)O)=O)=O)C